E2F7: pathway-derived functional interactions
Reactome functional interaction network. Organism: Homo sapiens.

- E2F7 inhibits (-) and is acted on by [activation, expression control, inhibition] E2F1.
- E2F7 inhibits (-) and is acted on by [activation, inhibition] E2F2, E2F3, RYBP, SP1, TFDP1, TFDP2, YY1.
- E2F7 is functionally linked, without direction, to [same complex, shared input] E2F8.